Pathway: 5-phospho-alpha-D-ribose 1-diphosphate biosynthesis
Organism: Nitrosomonas europaea (strain ATCC 19718 / CIP 103999 / KCTC 2705 / NBRC 14298)

Class: Metabolic intermediate biosynthesis

Sub-pathway: 5-phospho-alpha-D-ribose 1-diphosphate from D-ribose 5-phosphate (route I)
Step 1 of 1: Ribose-phosphate pyrophosphokinase, gene prs (NE1826), UniProt Q82TQ4, EC 2.7.6.1
  D-ribose 5-phosphate + ATP = 5-phospho-alpha-D-ribose 1-diphosphate + AMP + H(+) [RHEA:15609]
  Cofactors: Mg(2+)
  Location: Cytoplasm
  Evidence for the pathway: by sequence model
